ADNP2 (Homo sapiens): relations recorded in Comparative Toxicogenomics Database
This database curates links between chemicals and genes. Its gene-to-gene pairs are inferred by rule, often only because both genes are linked to the same chemical, so the cited papers may not show a direct effect.

ADNP2 has its expression controlled by NOG [PMID 27188386].
ADNP2 is affected by (+)-catechin [PMID 24763279]; 1-chloro-2,4-dinitrobenzene; 2-methylcholine [PMID 21179406]; FR900359 [PMID 37730182]; Lithium [PMID 19949822]; N(alpha)-methyl-L-tryptophan [PMID 31054353]; Zinc deficiency [PMID 18593933]; all-trans-retinoic acid [PMID 15498508]; aristolochic acid A [PMID 33212167]; benzo[a]pyrene diol epoxide I [PMID 19150397, 20018196, 20382639]; cadmium dichloride [PMID 26472689]; copper(II) sulfate [PMID 19549813]; cyclosporin A [PMID 20106945]; dorsomorphin [PMID 27188386]; formaldehyde [PMID 20655997]; leflunomide [PMID 28988120]; phenylmercury acetate [PMID 27188386]; tamibarotene [PMID 15498508]; testosterone enanthate [PMID 17440010]; valproic acid [PMID 23179753, 29154799].